SLC6A4
Organism: Homo sapiens
Protein name: Sodium-dependent serotonin transporter

Ligands in cell-cell communication lists:
Serotonin: listed by MEBOCOST, MetaLinksDB; metabolite transporter; metabolite activation; PMID 33868590, 31342534, 16251523, 25012842
5HT (made or released through uptake): listed by NeuronChatDB; Neurotransmitter
Amitriptyline: listed by MetaLinksDB; metabolite inhibition; score 980
Amoxapine: listed by MetaLinksDB; metabolite inhibition; score 949
Amphetamine: listed by MetaLinksDB; metabolite activation; score 995
Cocaine: listed by MetaLinksDB; metabolite inhibition; score 996
Desipramine: listed by MetaLinksDB; metabolite inhibition; score 991
Doxepin: listed by MetaLinksDB; metabolite inhibition; score 800
Maprotiline: listed by MetaLinksDB; metabolite inhibition; score 856
Nortriptyline: listed by MetaLinksDB; metabolite inhibition; score 984
Simvastatin: listed by MetaLinksDB; metabolite activation; score 700
Trazodone: listed by MetaLinksDB; metabolite inhibition; score 950